Reaction: UDP (MNXM1102128) + kaempferol 3,7-di-O-beta-D-glucoside (MNXM58617) = UDP-alpha-D-glucose (MNXM1364019) + kaempferol 3-O-beta-D-glucoside (MNXM1371610)
Mass and charge balanced.
Compounds:
- UDP (MNXM1102128; chebi:58223), C9H11N2O12P2, charge -3, SMILES O=C1C=CN([C@@H]2O[C@H](COP(=O)([O-])OP(=O)([O-])[O-])[C@@H](O)[C@H]2O)C(=O)N1
- kaempferol 3,7-di-O-beta-D-glucoside (MNXM58617; chebi:133224), C27H30O16, charge 0, SMILES O=C1C(O[C@@H]2O[C@H](CO)[C@@H](O)[C@H](O)[C@H]2O)=C(C2=CC=C(O)C=C2)OC2=C1C(O)=CC(O[C@@H]1O[C@H](CO)[C@@H](O)[C@H](O)[C@H]1O)=C2
- UDP-alpha-D-glucose (MNXM1364019; chebi:58885), C15H22N2O17P2, charge -2, SMILES O=C1C=CN([C@@H]2O[C@H](COP(=O)([O-])OP(=O)([O-])O[C@H]3O[C@H](CO)[C@@H](O)[C@H](O)[C@H]3O)[C@@H](O)[C@H]2O)C(=O)N1
- kaempferol 3-O-beta-D-glucoside (MNXM1371610; chebi:169942), C21H19O11, charge -1, SMILES O=C1C(O[C@@H]2O[C@H](CO)[C@@H](O)[C@H](O)[C@H]2O)=C(C2=CC=C(O)C=C2)OC2=C1C(O)=CC([O-])=C2

The same reaction in each source database:
- MetaCyc: UDP-alpha-D-glucose + kaempferol 3-O-beta-D-glucoside => kaempferol 3,7-bis-O-beta-D-glucoside + UDP
- ModelSEED: H+ + Kaempferol 3-O-glucoside + UDP-GLUCOSE = UDP + kaempferol 3,7-O-diglucoside
- ModelSEED: UDP-glucose + H+ + Kaempferol 3-O-glucoside = UDP + kaempferol 3,7-O-diglucoside

Names: RXN-8270.c; RXN-8270.c.metaexp.CPD-12575
EC numbers: 2.4.1; 2.4.1.-
Source identifiers: MetaCyc RXN-8270, ModelSEED rxn24737, ModelSEED rxn24738
MetaNetX MNXR144074
